MNXR99370: Beta oxidation of med/long chain fatty acid

Reaction: NADH (MNXM10) + acetyl-CoA (MNXM1104266) + butanoyl-CoA (MNXM1104300) + FADH2 (MNXM1105762) = FAD (MNXM1364149) + C6:0 fatty acyl-coa (MNXM164651) + CoA (MNXM727276) + NAD(+) (MNXM8) + H2O (WATER)
Not balanced or not checked.

The same reaction in each source database:
- BiGG FAOXC6040m (Beta oxidation of med/long chain fatty acid): Acetyl-CoA + Flavin adenine dinucleotide reduced + H+ + Nicotinamide adenine dinucleotide - reduced + Butanoyl-CoA = Coenzyme A + Flavin adenine dinucleotide oxidized + H2O H2O + Nicotinamide adenine dinucleotide + C6:0 fatty acyl-coa
